Candidate Homo sapiens genes, from OCR of the figure and alias matching: CDC42, PLD1, RHO, RAC1

Caption: Involvement of Cdc42, Rac1 and RhoA in vesicle trafficking, cellular transformation, invadopodia formation and metastasis. Cdc42 regulates vesicle trafficking and invadopodia formation through Wiskott-Aldrich syndrome protein (N-WASP)-mediated Arp2/3 signaling pathway. Rac1 has an effect on endocytosis and exocytosis via acting on its downstream effectors, including synaptojanin 2, IQGAP1, PIP5K and PLD1, and is involved in metastasis through its downstream molecule, WAVE2. RhoA activates its major downstream effector, Rho-associated coiled coil-containing protein kinases (ROCK), to modulate endocytosis and invadopodia formation through affecting actin dynamics. Hyperactivation of Cdc42, Rac1 or RhoA can result in cellular transformation.
Paper: Roles of Rho GTPases in Intracellular Transport and Cellular Transformation. Xiaojuan Chi, et al. Int J Mol Sci. 2013 Apr;14(4):7089-7108. PMC3645678, Figure 3
Pathway figure: Involvement of Cdc42, Rac1 and RhoA in vesicle trafficking, cellular transformation, invadopodia formation and metastasis
